Reaction: 2-Carboxy-2,5-dihydro-5-oxofuran-2-acetate <-> 3-Carboxy-cis,cis-muconate (SABIO-RK)

Pseudomonas putida: 3-carboxy-cis,cis-muconate cycloisomerase (EC 5.5.1.2).
  - 3-Carboxy-cis,cis-muconate => 2-Carboxy-2,5-dihydro-5-oxofuran-2-acetate; recombinant; pH 7.5, 25 °C; concentration(3-Carboxy-cis,cis-muconate) 5e-06 to 0.00077 M, concentration(unknown compound) 5.4e-10 M, kcat 460 ± 70 s^-1, Km(3-Carboxy-cis,cis-muconate) 3e-05 ± 6e-06 M, kcat/Km(3-Carboxy-cis,cis-muconate) 1.6e+07 ± 4e+06 M^-1 s^-1
  - 3-Carboxy-cis,cis-muconate => 2-Carboxy-2,5-dihydro-5-oxofuran-2-acetate; recombinant; pH 7.5, 25 °C; Km(3-Carboxy-cis,cis-muconate) 0.00025 ± 1e-05 M, kcat 600 ± 10 s^-1, concentration(unknown compound) 5.4e-10 M, concentration(3-Carboxy-cis,cis-muconate) 5e-06 to 0.00077 M, kcat/Km(3-Carboxy-cis,cis-muconate) 2.4e+06 ± 9e+05 M^-1 s^-1
Pseudomonas putida: 3-carboxy-cis,cis-muconate cycloisomerase (EC 5.5.1.2), pcaB (P32427). Source: 3-Carboxy-cis,cis-muconate lactonizing enzyme from Pseudomonas putida is homologous to the class II fumarase family: a new reaction in the evolution of a mechanistic motif (PMID 1390752).
  - 3-Carboxy-cis,cis-muconate => 2-Carboxy-2,5-dihydro-5-oxofuran-2-acetate; inhibited by Cl-; rate law Competitive inhibition; recombinant; pH 7.5, 25 °C; concentration(3-Carboxy-cis,cis-muconate) 5e-06 to 0.00077 M, Ki(Cl-) 0.015 ± 0.003 M, concentration(unknown compound) 5.4e-10 M